EC 2.3.1.273: diglucosylglycerate octanoyltransferase (BRENDA)

Protein:
- octT (A0R109); Mycolicibacterium smegmatis [Maranha 2015]
- octT (K5BJH8); Mycolicibacterium hassiacum [Maranha 2015]
- octT (P71725); Mycobacterium tuberculosis [Maranha 2015]

Natural substrates and products:
- octanoyl-CoA + 2-O-[alpha-D-glucopyranosyl-(1->6)-alpha-D-glucopyranosyl]-D-glycerate -> 2-O-[6-O-octanoyl-alpha-D-glucopyranosyl-(1->6)-alpha-D-glucopyranosyl]-D-glycerate + CoA (the enzyme is involved in the biosynthesis of methylglucose lipopolysaccharide); Mycobacterium tuberculosis, Mycolicibacterium smegmatis, Mycolicibacterium hassiacum [Maranha 2015]

Substrates and products:
- hexanoyl-CoA + 2-O-[alpha-D-glucopyranosyl-(1->6)-alpha-D-glucopyranosyl]-D-glycerate -> 2-O-[6-O-hexanoyl-alpha-D-glucopyranosyl-(1->6)-alpha-D-glucopyranosyl]-D-glycerate + CoA; Mycobacterium tuberculosis, Mycolicibacterium hassiacum [Maranha 2015]
- octanoyl-CoA + 2-O-(alpha-D-glucopyranosyl)-D-glycerate -> ? (lower activity than with 2-O-[alpha-D-glucopyranosyl-(1->6)-alpha-D-glucopyranosyl]-D-glycerate); Mycolicibacterium smegmatis, Mycolicibacterium hassiacum [Maranha 2015]
- octanoyl-CoA + 2-O-[alpha-D-glucopyranosyl-(1->6)-alpha-D-glucopyranosyl]-D-glycerate -> 2-O-[6-O-octanoyl-alpha-D-glucopyranosyl-(1->6)-alpha-D-glucopyranosyl]-D-glycerate + CoA; Mycobacterium tuberculosis, Mycolicibacterium smegmatis, Mycolicibacterium hassiacum [Maranha 2015]

Inhibitors (-):
- 2-O-[6-O-octanoyl-alpha-D-glucopyranosyl-(1->6)-alpha-D-glucopyranosyl]-D-glycerate (0.4 mM, about 20% inhibition); Mycolicibacterium hassiacum [Maranha 2015]
- Co2+; Mycolicibacterium hassiacum [Maranha 2015]
- EDTA; Mycobacterium tuberculosis, Mycolicibacterium smegmatis [Maranha 2015]
- EDTA (10 mM, about 25% loss of activity); Mycolicibacterium hassiacum [Maranha 2015]
- hexanoyl-CoA (0.12 mM, about 50% inhibition); Mycolicibacterium hassiacum [Maranha 2015]
- Mg2+; Mycolicibacterium hassiacum [Maranha 2015]
- octanoyl-CoA (0.16 mM, about 60% inhibition); Mycolicibacterium hassiacum, Mycolicibacterium smegmatis [Maranha 2015]
- Zn2+; Mycolicibacterium hassiacum [Maranha 2015]

KM:
- 0.01 mM for hexanoyl-CoA (37°C, pH 8.0, cosubstrate: 20 mM 2-O-(alpha-D-glucopyranosyl)-D-glycerate); Mycolicibacterium hassiacum [Maranha 2015]
- 0.01 mM for octanoyl-CoA (37°C, pH 8.0, cosubstrate: 20 mM 2-O-(alpha-D-glucopyranosyl)-D-glycerate); Mycolicibacterium hassiacum [Maranha 2015]
- 0.02 mM for hexanoyl-CoA (37°C, pH 8.0, cosubstrate: 20 mM 2-O-[alpha-D-glucopyranosyl-(1->6)-alpha-D-glucopyranosyl]-D-glycerate); Mycolicibacterium hassiacum [Maranha 2015]
- 0.02 mM for octanoyl-CoA (37°C, pH 8.0, cosubstrate: 45 mM 2-O-(alpha-D-glucopyranosyl)-D-glycerate); Mycolicibacterium smegmatis [Maranha 2015]
- 0.03 mM for octanoyl-CoA (37°C, pH 8.0, cosubstrate: 45 mM 2-O-[alpha-D-glucopyranosyl-(1->6)-alpha-D-glucopyranosyl]-D-glycerate); Mycolicibacterium smegmatis [Maranha 2015]
- 0.06 mM for octanoyl-CoA (37°C, pH 8.0, cosubstrate: 20 mM 2-O-[alpha-D-glucopyranosyl-(1->6)-alpha-D-glucopyranosyl]-D-glycerate); Mycolicibacterium hassiacum [Maranha 2015]
- 19 mM for 2-O-(alpha-D-glucopyranosyl)-D-glycerate (37°C, pH 8.0, cosubstrate: 0.1 mM octanoyl-CoA); Mycolicibacterium smegmatis [Maranha 2015]
- 20 mM for 2-O-[alpha-D-glucopyranosyl-(1->6)-alpha-D-glucopyranosyl]-D-glycerate (37°C, pH 8.0, cosubstrate: 0.1 mM octanoyl-CoA); Mycolicibacterium smegmatis [Maranha 2015]
- 6.6 mM for 2-O-(alpha-D-glucopyranosyl)-D-glycerate (37°C, pH 8.0, cosubstrate: 0.1 mM octanoyl-CoA); Mycolicibacterium hassiacum [Maranha 2015]
- 9.5 mM for 2-O-[alpha-D-glucopyranosyl-(1->6)-alpha-D-glucopyranosyl]-D-glycerate (37°C, pH 8.0, cosubstrate: 0.1 mM octanoyl-CoA); Mycolicibacterium hassiacum [Maranha 2015]
- 9.8 mM for 2-O-[alpha-D-glucopyranosyl-(1->6)-alpha-D-glucopyranosyl]-D-glycerate (37°C, pH 8.0, cosubstrate: 0.1 mM hexanoyl-CoA); Mycolicibacterium hassiacum [Maranha 2015]

kcat:
- 0.00017 s-1 for hexanoyl-CoA (37°C, pH 8.0, cosubstrate: 20 mM 2-O-(alpha-D-glucopyranosyl)-D-glycerate); Mycolicibacterium hassiacum [Maranha 2015]
- 0.00017 s-1 for octanoyl-CoA (37°C, pH 8.0, cosubstrate: 20 mM 2-O-(alpha-D-glucopyranosyl)-D-glycerate); Mycolicibacterium hassiacum [Maranha 2015]
- 0.00033 s-1 for 2-O-(alpha-D-glucopyranosyl)-D-glycerate (37°C, pH 8.0, cosubstrate: 0.1 mM octanoyl-CoA); Mycolicibacterium smegmatis, Mycolicibacterium hassiacum [Maranha 2015]
- 0.00033 s-1 for octanoyl-CoA (37°C, pH 8.0, cosubstrate: 45 mM 2-O-(alpha-D-glucopyranosyl)-D-glycerate); Mycolicibacterium smegmatis [Maranha 2015]
- 0.0005 s-1 for 2-O-[alpha-D-glucopyranosyl-(1->6)-alpha-D-glucopyranosyl]-D-glycerate (37°C, pH 8.0, cosubstrate: 0.1 mM hexanoyl-CoA); Mycolicibacterium hassiacum [Maranha 2015]
- 0.00067 s-1 for hexanoyl-CoA (37°C, pH 8.0, cosubstrate: 20 mM 2-O-[alpha-D-glucopyranosyl-(1->6)-alpha-D-glucopyranosyl]-D-glycerate); Mycolicibacterium hassiacum [Maranha 2015]
- 0.0017 s-1 for 2-O-[alpha-D-glucopyranosyl-(1->6)-alpha-D-glucopyranosyl]-D-glycerate (37°C, pH 8.0, cosubstrate: 0.1 mM octanoyl-CoA); Mycolicibacterium hassiacum [Maranha 2015]
- 0.002 s-1 for octanoyl-CoA (37°C, pH 8.0, cosubstrate: 20 mM 2-O-[alpha-D-glucopyranosyl-(1->6)-alpha-D-glucopyranosyl]-D-glycerate); Mycolicibacterium hassiacum [Maranha 2015]
- 0.037 s-1 for octanoyl-CoA (37°C, pH 8.0, cosubstrate: 45 mM 2-O-[alpha-D-glucopyranosyl-(1->6)-alpha-D-glucopyranosyl]-D-glycerate); Mycolicibacterium smegmatis [Maranha 2015]
- 0.038 s-1 for 2-O-[alpha-D-glucopyranosyl-(1->6)-alpha-D-glucopyranosyl]-D-glycerate (37°C, pH 8.0, cosubstrate: 0.1 mM octanoyl-CoA); Mycolicibacterium smegmatis [Maranha 2015]

kcat/KM:
- 0.00005 mM-1 s-1 for 2-O-(alpha-D-glucopyranosyl)-D-glycerate (37°C, pH 8.0, cosubstrate: 0.1 mM octanoyl-CoA); Mycolicibacterium hassiacum [Maranha 2015]
- 0.00005 mM-1 s-1 for 2-O-[alpha-D-glucopyranosyl-(1->6)-alpha-D-glucopyranosyl]-D-glycerate (37°C, pH 8.0, cosubstrate: 0.1 mM hexanoyl-CoA); Mycolicibacterium hassiacum [Maranha 2015]
- 0.00017 mM-1 s-1 for 2-O-[alpha-D-glucopyranosyl-(1->6)-alpha-D-glucopyranosyl]-D-glycerate (37°C, pH 8.0, cosubstrate: 0.1 mM octanoyl-CoA); Mycolicibacterium hassiacum [Maranha 2015]
- 0.0018 mM-1 s-1 for 2-O-[alpha-D-glucopyranosyl-(1->6)-alpha-D-glucopyranosyl]-D-glycerate (37°C, pH 8.0, cosubstrate: 0.1 mM octanoyl-CoA); Mycolicibacterium smegmatis [Maranha 2015]
- 0.002 mM-1 s-1 for 2-O-(alpha-D-glucopyranosyl)-D-glycerate (37°C, pH 8.0, cosubstrate: 0.1 mM octanoyl-CoA); Mycolicibacterium smegmatis [Maranha 2015]
- 0.018 mM-1 s-1 for octanoyl-CoA (37°C, pH 8.0, cosubstrate: 20 mM 2-O-(alpha-D-glucopyranosyl)-D-glycerate); Mycolicibacterium hassiacum [Maranha 2015]
- 0.022 mM-1 s-1 for hexanoyl-CoA (37°C, pH 8.0, cosubstrate: 20 mM 2-O-(alpha-D-glucopyranosyl)-D-glycerate); Mycolicibacterium hassiacum [Maranha 2015]
- 0.025 mM-1 s-1 for octanoyl-CoA (37°C, pH 8.0, cosubstrate: 45 mM 2-O-(alpha-D-glucopyranosyl)-D-glycerate); Mycolicibacterium smegmatis [Maranha 2015]
- 0.032 mM-1 s-1 for octanoyl-CoA (37°C, pH 8.0, cosubstrate: 20 mM 2-O-[alpha-D-glucopyranosyl-(1->6)-alpha-D-glucopyranosyl]-D-glycerate); Mycolicibacterium hassiacum [Maranha 2015]
- 0.035 mM-1 s-1 for hexanoyl-CoA (37°C, pH 8.0, cosubstrate: 20 mM 2-O-[alpha-D-glucopyranosyl-(1->6)-alpha-D-glucopyranosyl]-D-glycerate); Mycolicibacterium hassiacum [Maranha 2015]
- 1.43 mM-1 s-1 for octanoyl-CoA (37°C, pH 8.0, cosubstrate: 45 mM 2-O-[alpha-D-glucopyranosyl-(1->6)-alpha-D-glucopyranosyl]-D-glycerate); Mycolicibacterium smegmatis [Maranha 2015]

Function:
- metabolism (the enzyme is essential for gowth of Mycobacterium tuberculosis. It is involved in the biosynthesis of methylglucose lipopolysaccharide); Mycobacterium tuberculosis, Mycolicibacterium smegmatis, Mycolicibacterium hassiacum [Maranha 2015]

Subunits:
- tetramer (4 *, SDS-PAGE); Mycobacterium tuberculosis, Mycolicibacterium smegmatis, Mycolicibacterium hassiacum [Maranha 2015]

Molecular weight:
- 111100 Da (gel filtration, tetramer); Mycobacterium tuberculosis [Maranha 2015]
- 125200 Da (gel filtration, tetramer); Mycolicibacterium hassiacum [Maranha 2015]
- 125500 Da (gel filtration, tetramer); Mycolicibacterium smegmatis [Maranha 2015]

pH optimum:
- 7-8.5 (at 37°C); Mycolicibacterium smegmatis, Mycolicibacterium hassiacum [Maranha 2015]

Temperature optimum:
- 45 °C; Mycolicibacterium hassiacum [Maranha 2015]

Temperature range:
- 30-50 °C (30°C: about 40% of maximal activity, 50°C: about 50% of maximal activity); Mycolicibacterium hassiacum [Maranha 2015]

Cloning:
- expression in Escherichia coli as a His-tagged enzyme; Mycobacterium tuberculosis, Mycolicibacterium smegmatis, Mycolicibacterium hassiacum [Maranha 2015]

Names used:
- DGG octanoyltransferase; Mycobacterium tuberculosis, Mycolicibacterium smegmatis, Mycolicibacterium hassiacum [Maranha 2015]
- octT; Mycobacterium tuberculosis, Mycolicibacterium smegmatis, Mycolicibacterium hassiacum [Maranha 2015]
- Rv2418c (locus name); Mycobacterium tuberculosis [Maranha 2015]

References:
[Maranha 2015] Maranha, A.; Moynihan, P.J.; Miranda, V.; Correia Lourenco, E.; Nunes-Costa, D.; Fraga, J.S.; Jose Barbosa Pereira, P.; Macedo-Ribeiro, S.; Ventura, M.R.; Clarke, A.J.; Empadinhas, N. Octanoylation of early intermediates of mycobacterial methylglucose lipopolysaccharides (2015), Sci. Rep., 5, 13610 .